3-hydroxyisoheptadecanoyl-CoA = (2E)-15-methylhexadecenoyl-CoA + H2O
Rhea reaction RHEA:35359

Left side:
- 3-hydroxyisoheptadecanoyl-CoA [3-hydroxyisoheptadecanoyl-CoA(4−)]: CHEBI:71446; formula C38H64N7O18P3S, charge -4; SMILES CC(C)CCCCCCCCCCCC(O)CC(=O)SCCNC(=O)CCNC(=O)[C@H](O)C(C)(C)COP(=O)([O-])OP(=O)([O-])OC[C@H]1O[C@@H](n2cnc3c(N)ncnc32)[C@H](O)[C@@H]1OP(=O)([O-])[O-]
Right side:
- (2E)-15-methylhexadecenoyl-CoA [(E)-isoheptadec-2-enoyl-CoA(4−)]: CHEBI:71462; formula C38H62N7O17P3S, charge -4; SMILES CC(C)CCCCCCCCCCC/C=C/C(=O)SCCNC(=O)CCNC(=O)[C@H](O)C(C)(C)COP(=O)([O-])OP(=O)([O-])OC[C@H]1O[C@@H](n2cnc3c(N)ncnc32)[C@H](O)[C@@H]1OP(=O)([O-])[O-]
- H2O [water]: CHEBI:15377; formula H2O, charge 0; SMILES O
Reaction SMILES (left to right): CC(C)CCCCCCCCCCCC(O)CC(=O)SCCNC(=O)CCNC(=O)[C@H](O)C(C)(C)COP(=O)([O-])OP(=O)([O-])OC[C@H]1O[C@@H](N2C=NC3=C2N=CN=C3N)[C@H](O)[C@@H]1OP(=O)([O-])[O-]>>CC(C)CCCCCCCCCCC/C=C/C(=O)SCCNC(=O)CCNC(=O)[C@H](O)C(C)(C)COP(=O)([O-])OP(=O)([O-])OC[C@H]1O[C@@H](N2C=NC3=C2N=CN=C3N)[C@H](O)[C@@H]1OP(=O)([O-])[O-].[H]O[H]
Status: approved, chemically balanced.
Gene Ontology function: GO:0018812 3-hydroxyacyl-CoA dehydratase activity
Specific form of: a 3-hydroxy-fatty acyl-CoA = a (2E)-enoyl-CoA + H2O (RHEA:33767)
